Pathway figure: Current Opportunities for Targeting Dysregulated Neurodevelopmental Signaling Pathways in Glioblastoma
Paper: Current Opportunities for Targeting Dysregulated Neurodevelopmental Signaling Pathways in Glioblastoma. Danijela Drakulic, et al. Cells. 2022 Aug;11(16):2530. PMC9406959, F5
Text mining of the figure suggests these Mus musculus genes: Smad4, Tgfbr1, Smad2, Smad3, Tgfbr2

Caption: Schematic representation of the canonical (Smad-dependent) TGFβ pathway and TGFβ signaling therapies which have undergone clinical trials in GBM. TGFβ binding to TGFβ receptors II (TGFβRII) results in phosphorylation and activation of TGFβ receptors I (TGFβRI), phosphorylation of Smad 2/3, which interact with Smad 4 and form a complex that translocates into the nucleus to activate target genes. Antisense oligonucleotides (AP12009), anti-integrins, kinase inhibitors (LY2157299, LY2109761) or neutralizing antibodies (1D11, GC1008) used for targeting TGFβ signaling pathway are presented in red. Based on [] and references included in the main text.
